iECSE_1348: Extracellular exchange
Organism: Escherichia coli SE11
384 reactions.

Boundary reactions, extracellular space, leaves the system: 2',3'-Cyclic UMP; 2,3-diaminopropionate; Meso-2,6-Diaminoheptanedioate; 2-Dehydro-3-deoxy-D-gluconate; 3,4-Dihydroxyphenylacetaldehyde; 3 AMP; 3 CMP; Guanosine 3 phosphate; 3-hydroxycinnamic acid; 3-Hydroxypropanoate; 3-(3-hydroxy-phenyl)propionate; 3 UMP; 4-Aminobutanoate; 4-Hydroxyphenylacetaldehyde; 5-Dehydro-D-gluconate; 5-Methylthio-D-ribose; L-alanine-D-glutamate; L-alanine-D-glutamate-meso-2,6-diaminoheptanedioate; L-alanine-D-glutamate-meso-2,6-diaminoheptanedioate-D-alanine; (R)-Propane-1,2-diol; L-alanine-L-glutamate; (S)-Propane-1,2-diol; 1,4-alpha-D-glucan; Cyanate; D-Cysteine; L-Cysteine; Cytidine; Deoxyadenosine; DAMP; Decanoate (n-C10:0); DCMP; Deoxycytidine; Dodecanoate (n-C12:0); DGMP; 1,5-Diaminopentane; 2',3'-Cyclic AMP; 2',3'-Cyclic CMP; 2',3'-Cyclic GMP; Glycolate; GMP; Guanosine; Oxidized glutathione; Reduced glutathione; GTP; Guanine; Deoxyguanosine; Dihydroxyacetone; DIMP C10H12N4O7P; Hydrogen; Acetate; Hydrogen peroxide; Deoxyinosine; Dimethyl sulfide; Dimethyl sulfoxide; Acetoacetate; Dopamine; Doxorubicin; DTMP; Hydrogen sulfide; Hepta-acylated core oligosaccharide lipid A (E. coli); Hepta-acylated KDO(2)-lipid (A); Hexadecanoate (n-C16:0); Hexadecenoate (n-C16:1); Mercury charged 2; L-Histidine; L-Homoserine; DUMP; Deoxyuridine; (enterobacterial common antigen)x4 core oligosaccharide lipid A; Phosphoethanolamine KDO(2)-lipid (A); Enterochelin; Ethanolamine; Ethanesulfonate; Ethanol; Hexanoate (n-C6:0); Hypoxanthine; L-Idonate; D-Fructose 6-phosphate; Formaldehyde; L-Isoleucine; Acetaldehyde; IMP; Indole; Fe(III)dicitrate; Myo-Inositol; Ferric 2,3-dihydroxybenzoylserine; Inosine; N-Acetyl-D-galactosamine; Isethionic acid; KDO(2)-lipid IV(A); Fe(III)hydroxamate; Fe(III)hydoxamate, unloaded; Ferrichrome; Ferrichrome minus Fe(III); Fe-enterobactin; D-Lactate; L-Lactate; Lactose; L-Leucine; KDO(2)-lipid (A); Generic ferrioxamine-Fe-III; Ferroxamine minus Fe(3); Formate; D-Fructose; Cold adapted KDO(2)-lipid (A); Fructoselysine; N-Acetyl-D-galactosamine 1-phosphate; D-Fructuronate; L-Fucose; Fumarate; Fusidic acid; D-Glucose 1-phosphate; Lipoate; L-Lysine; L-Lyxose; D-Malate; L-Malate; Maltose; Sn-Glycero-3-phosphocholine; Sn-Glycero-3-phosphoethanolamine; Maltohexaose; Glycerophosphoglycerol; Maltopentaose; N-Acetyl-D-glucosamine; Maltotriose; Maltotetraose; Sn-Glycero-3-phospho-1-inositol; Glycerophosphoserine; D-Mannose; D-Glucose 6-phosphate; N-Acetyl-D-glucosamine 1-phosphate; D-Galactose; D-Mannose 6-phosphate; 2(alpha-D-Mannosyl)-D-glycerate; Melibiose; Methanol; D-Methionine; L-Methionine; Beta D-Galactose; Alpha-D-Galactose 1-phosphate; D-Galactarate; D-Galactonate; L-Galactonate; L-methionine-R-sulfoxide; Galactitol; N-Acetyl-D-mannosamine; D-Galacturonate; D-Glucosamine; L-Methionine Sulfoxide; Minocycline.
Boundary reactions, extracellular space, leaves the system: Myo-Inositol hexakisphosphate; S-Methyl-L-methionine; D-Glucosamine 6-phosphate; Gamma-butyrobetaine; GDP; D-Mannitol; N-Acetylmuramate; D-Gluconate; D-Glucarate; Methanesulfonate; Nitrous oxide; D-Glucuronate; D-Glucuronate 1-phosphate; L-Glutamine; N-Acetylneuraminate; L-Glutamate; Glycine; D-Glyceraldehyde; Glycine betaine; Glycerol; (R)-Glycerate; Nicotinate; NMN; Nitric oxide; Nitrite; Nitrate; Novobiocin; (O16 antigen)x4 core oligosaccharide lipid A; Glycerol 2-phosphate; Glycerol 3-phosphate; Superoxide anion; 4-Amino-4-deoxy-L-arabinose modified core oligosaccharide lipid A; Octadecanoate (n-C18:0); Octadecenoate (n-C18:1); Octanoate (n-C8:0); Ornithine; Phenylacetaldehyde; Phenethylamine; L-Phenylalanine; Protoheme; Orotate; O-Acetyl-L-serine; (R)-Pantothenate; Propionate (n-C3:0); Propanal; Phenylpropanoate; Adenine; Phosphonate; L-Proline; L-Prolinylglycine; Psicoselysine; O-Phospho-L-serine; Putrescine; Pyridoxamine; Adenosine; Pyridoxal; Pyridoxine; Pyruvate; Quinate; Alpha-D-Ribose 5-phosphate; Rifampin; D-Ribose; L-Rhamnose; D-Sorbitol; D-Serine; L-Serine; Shikimate; Sulfur dioxide; Sulfite; Adenosylcobalamin; Spermidine; Succinate; Silver; Sucrose; Sulfoacetate; D-tartrate; Agmatine; L-tartrate; Taurine; Thiocyanate; Thiamin; L-Threonine; L-Threonine O-3-phosphate; Thymine; Thymidine; 2-Oxoglutarate; Trimethylamine; Trimethylamine N-oxide; Trehalose; L-Tryptophan; Thiosulfate; Beta-Alanine; Tetradecanoate (n-C14:0); Tetradecenoate (n-C14:1); Tetracycline; Tyramine; L-Tyrosine; Phosphotyrosine; UDP-N-acetyl-D-glucosamine; UDP-N-acetyl-D-galactosamine; UDPglucose; D-Alanine; UDPgalactose; UDP-D-glucuronate; UMP; Uracil; Urea; Uridine; L-Alanine; L-Valine; Xanthine; Xanthosine 5'-phosphate; D-Alanyl-D-alanine; Xanthosine; D-Xylose; L-Xylulose; D-Allose; D-Arabitol; Allantoin; AMP; N-Acetyl-D-glucosamine(anhydrous)N-Acetylmuramic acid; L-Arabinose; Arbutin; Aerobactin minus Fe3; Aerobactin; L-Arginine; L-Ascorbate; L-Asparagine; Arsenite; L-Aspartate; Biotin; Butyrate (n-C4:0); Butanesulfonate; Cobinamide; Cadmium; Cys Gly; Choline; N,N'-diacetylchitobiose; Citrate; Chloramphenicol; CMP; Core oligosaccharide lipid A; Core oligosaccharide lipid A diphosphate; Coprogen; Coprogen unloaded (no Fe(III)); L-Carnitine; D-Carnitine; Cytosine; Cu+; Hydrogen cyanide.
Boundary reactions, extracellular space, leaves the system: 1,3-Propanediol; Ferrioxamine-B-fe; 4-Hydroxyphenylacetate; 4-Aminobenzoate; Cis-Aconitate; Ferrioxamine-B; Tricarballylate; Trithionate; 4-Hydroxy-L-threonine; O-antigen-x20-core-oligosaccharide-lipid-A; Residual-atoms-of-reaction-DMBZIDSYN; Undecaprenyl diphosphate galactose-rhamnose-mannose-abequose-acetyl; Ferrioxamine-E-fe; Ferrioxamine-E; Salmochelin-S2; 2-3-dihydroxybenzoylserine trimer; Tetrathionate; Salmochelin-S4; N Ribosylnicotinamide; Oxaloacetate; Salmochelin-S2-Fe-III; Aminoimidazole-riboside; 1-deoxy-D-xylulose; 3-Phospho-D-glycerate; Ferrioxamine-G-fe; L Cystine; 2-3-dihydroxybenzoylserine trimer-Fe-III; Deoxyribose; Salmochelin-S4-Fe-III; D-Glycerate 2-phosphate; Undecaprenyl diphosphate galactose-rhamnose-mannose-abequose; D-Tagatose; Formamide; L-gulonate; Membrane LPS mixture; Salmochelin-SX; 2-Aminoethylphosphonate; Isocitrate; Ferrioxamine-G; Phosphoenolpyruvate; Diacetyl C4H6O2; D Arabinose; Cellobiose; R R 2 3 Butanediol C4H10O2; Iron; Ribitol; KO-KDO-LIPID A; Benzoate; 3 Hydroxyphenylacetic acid; 4 Hydroxyphenylacetic acid; 3 Nitrotyramine; 6 Aminopenicillanic acid; Penicillin G; Phenylacetic acid; Salicin; D Galactosamine; Raffinose; O6 antigen x4 core oligosaccharide lipid A.
Boundary reactions, extracellular space, both ways: H+; H2O; Fe2+; Iron (Fe3+); Potassium; Magnesium; Manganese; D-Glucose; Molybdate; Sodium; Ammonium; Nickel; O2; Phosphate; Selenate; Selenite; Sulfate; Tungstate; Zinc; Calcium; Cob(I)alamin; Chloride; CO2; Co2+; Copper.
Boundary reactions, extracellular space, closed by default: Chitobiose.